An enzyme

Reaction
  4-oxo-4-(pyridin-3-yl)butanal + NADP+ + H2O = 4-oxo-4-(pyridin-3-yl)butanoate + NADPH + H+

Reactions in KEGG
  4-Oxo-1-(3-pyridyl)-1-butanone + NADP+ + H2O <=> 3-Succinoylpyridine + NADPH + H+ (R10105)

Substrates
  4-oxo-4-(pyridin-3-yl)butanal; NADP+; H2O

Products
  4-oxo-4-(pyridin-3-yl)butanoate; NADPH; H+

Pathways
  Nicotinate and nicotinamide metabolism (map00760)
  Metabolic pathways (map01100)
  Microbial metabolism in diverse environments (map01120)

This enzyme is 3-succinoylsemialdehyde-pyridine dehydrogenase.
EC 1.2.1.83
Class: Oxidoreductases > Acting on the aldehyde or oxo group of donors > With NAD+ or NADP+ as acceptor
Systematic name: 4-oxo-4-(pyridin-3-yl)butanal:NADP+ oxidoreductase

Comment
  The enzyme has been characterized from the soil bacterium Pseudomonas sp. HZN6. It participates in the nicotine degradation pathway.

Orthologs
  3-succinoylsemialdehyde-pyridine dehydrogenase (sap, K19700)

History
  EC 1.2.1.83 created 2012

References
  Qiu J et al. Functional identification of two novel genes from Pseudomonas sp. strain HZN6 involved in the catabolism of nicotine. Appl Environ Microbiol 78:2154-60 (2012) PMID:22267672
